Lipopolysaccharides (part 27 of 46)
Homo sapiens, Comparative Toxicogenomics Database, MeSH D008070

- [S-(1,2-dichlorovinyl)cysteine co-treated with Lipopolysaccharides] results in decreased expression of MYLK2 mRNA (PMID 35811015)
- [S-(1,2-dichlorovinyl)cysteine affects the susceptibility to Lipopolysaccharides] which results in increased expression of MYO10 mRNA (PMID 35811015)
- [S-(1,2-dichlorovinyl)cysteine affects the susceptibility to Lipopolysaccharides] which results in increased expression of MYO16 mRNA (PMID 35811015)
- [S-(1,2-dichlorovinyl)cysteine co-treated with Lipopolysaccharides] results in increased expression of MYO16 mRNA (PMID 35811015)
- [S-(1,2-dichlorovinyl)cysteine affects the susceptibility to Lipopolysaccharides] which results in increased expression of MYOF mRNA (PMID 35811015)
- [S-(1,2-dichlorovinyl)cysteine co-treated with Lipopolysaccharides] results in decreased expression of MYOF mRNA (PMID 35811015)
- [S-(1,2-dichlorovinyl)cysteine affects the susceptibility to Lipopolysaccharides] which results in increased expression of MYOZ1 mRNA (PMID 35811015)
- [S-(1,2-dichlorovinyl)cysteine co-treated with Lipopolysaccharides] results in decreased expression of MYOZ1 mRNA (PMID 35811015)
- [S-(1,2-dichlorovinyl)cysteine co-treated with Lipopolysaccharides] results in increased expression of MYRF-AS1 mRNA (PMID 35811015)
- [S-(1,2-dichlorovinyl)cysteine co-treated with Lipopolysaccharides] results in increased expression of MYRFL mRNA (PMID 35811015)
- [S-(1,2-dichlorovinyl)cysteine affects the susceptibility to Lipopolysaccharides] which results in increased expression of MYZAP mRNA (PMID 35811015)
- [S-(1,2-dichlorovinyl)cysteine co-treated with Lipopolysaccharides] results in decreased expression of MYZAP mRNA (PMID 35811015)
- [NAT10 protein affects the susceptibility to Lipopolysaccharides] which affects the expression of MZT2B mRNA (PMID 35877022)
- [S-(1,2-dichlorovinyl)cysteine affects the susceptibility to Lipopolysaccharides] which results in increased expression of N4BP2L1 mRNA (PMID 35811015)
- [S-(1,2-dichlorovinyl)cysteine co-treated with Lipopolysaccharides] results in increased expression of NAMA mRNA (PMID 35811015)
- [S-(1,2-dichlorovinyl)cysteine affects the susceptibility to Lipopolysaccharides] which results in increased expression of NAMPT mRNA (PMID 35811015)
- [S-(1,2-dichlorovinyl)cysteine co-treated with Lipopolysaccharides] results in increased expression of NAMPT mRNA (PMID 35811015)
- [S-(1,2-dichlorovinyl)cysteine affects the susceptibility to Lipopolysaccharides] which results in increased expression of NAMPTP1 mRNA (PMID 35811015)
- [S-(1,2-dichlorovinyl)cysteine co-treated with Lipopolysaccharides] results in increased expression of NAMPTP1 mRNA (PMID 35811015)
- S-(1,2-dichlorovinyl)cysteine inhibits the reaction [Lipopolysaccharides results in decreased expression of NAP1L3 mRNA] (PMID 35811015)
- [S-(1,2-dichlorovinyl)cysteine affects the susceptibility to Lipopolysaccharides] which results in increased expression of NAP1L4P1 mRNA (PMID 35811015)
- [S-(1,2-dichlorovinyl)cysteine affects the susceptibility to Lipopolysaccharides] which results in increased expression of NAPSB mRNA (PMID 35811015)
- [S-(1,2-dichlorovinyl)cysteine co-treated with Lipopolysaccharides] results in decreased expression of NAPSB mRNA (PMID 35811015)
- [Acetaminophen co-treated with Lipopolysaccharides] results in increased expression of NARS2 mRNA (PMID 31059760)
- NAT10 protein affects the susceptibility to Lipopolysaccharides (PMID 35877022)
- [NAT10 protein affects the susceptibility to Lipopolysaccharides] which affects the expression of NCAPD2 mRNA (PMID 35877022)
- [NAT10 protein affects the susceptibility to Lipopolysaccharides] which affects the expression of NCL mRNA (PMID 35877022)
- [NAT10 protein affects the susceptibility to Lipopolysaccharides] which affects the expression of ND4L mRNA (PMID 35877022)
- [NAT10 protein affects the susceptibility to Lipopolysaccharides] which affects the expression of ND4 mRNA (PMID 35877022)
- [NAT10 protein affects the susceptibility to Lipopolysaccharides] which affects the expression of ND6 mRNA (PMID 35877022)
- [NAT10 protein affects the susceptibility to Lipopolysaccharides] which affects the expression of NDRG1 mRNA (PMID 35877022)
- [NAT10 protein affects the susceptibility to Lipopolysaccharides] which affects the expression of NDUFB3 mRNA (PMID 35877022)
- [NAT10 protein affects the susceptibility to Lipopolysaccharides] which affects the expression of NFKBIA mRNA (PMID 35877022)
- [NAT10 protein affects the susceptibility to Lipopolysaccharides] which affects the expression of NOL7 mRNA (PMID 35877022)
- [NAT10 protein affects the susceptibility to Lipopolysaccharides] which affects the expression of NONO mRNA (PMID 35877022)
- [NAT10 protein affects the susceptibility to Lipopolysaccharides] which affects the expression of NOTCH3 mRNA (PMID 35877022)
- [NAT10 protein affects the susceptibility to Lipopolysaccharides] which affects the expression of NPM1 mRNA (PMID 35877022)
- [NAT10 protein affects the susceptibility to Lipopolysaccharides] which affects the expression of NUCKS1 mRNA (PMID 35877022)
- [NAT10 protein affects the susceptibility to Lipopolysaccharides] which affects the expression of NUDT21 mRNA (PMID 35877022)
- [NAT10 protein affects the susceptibility to Lipopolysaccharides] which affects the expression of ODC1 mRNA (PMID 35877022)
- [NAT10 protein affects the susceptibility to Lipopolysaccharides] which affects the expression of OGDH mRNA (PMID 35877022)
- [NAT10 protein affects the susceptibility to Lipopolysaccharides] which affects the expression of OPTN mRNA (PMID 35877022)
- [NAT10 protein affects the susceptibility to Lipopolysaccharides] which affects the expression of PCNA mRNA (PMID 35877022)
- [NAT10 protein affects the susceptibility to Lipopolysaccharides] which affects the expression of PDIA4 mRNA (PMID 35877022)
- [NAT10 protein affects the susceptibility to Lipopolysaccharides] which affects the expression of PDK4 mRNA (PMID 35877022)
- [NAT10 protein affects the susceptibility to Lipopolysaccharides] which affects the expression of PEG10 mRNA (PMID 35877022)
- [NAT10 protein affects the susceptibility to Lipopolysaccharides] which affects the expression of PFKP mRNA (PMID 35877022)
- [NAT10 protein affects the susceptibility to Lipopolysaccharides] which affects the expression of PGAM1 mRNA (PMID 35877022)
- [NAT10 protein affects the susceptibility to Lipopolysaccharides] which affects the expression of PGAM5 mRNA (PMID 35877022)
- [NAT10 protein affects the susceptibility to Lipopolysaccharides] which affects the expression of PICALM mRNA (PMID 35877022)
- [NAT10 protein affects the susceptibility to Lipopolysaccharides] which affects the expression of PIEZO1 mRNA (PMID 35877022)
- [NAT10 protein affects the susceptibility to Lipopolysaccharides] which affects the expression of PLAU mRNA (PMID 35877022)
- [NAT10 protein affects the susceptibility to Lipopolysaccharides] which affects the expression of PLD3 mRNA (PMID 35877022)
- [NAT10 protein affects the susceptibility to Lipopolysaccharides] which affects the expression of PLEC mRNA (PMID 35877022)
- [NAT10 protein affects the susceptibility to Lipopolysaccharides] which affects the expression of PLK2 mRNA (PMID 35877022)
- [NAT10 protein affects the susceptibility to Lipopolysaccharides] which affects the expression of PNN mRNA (PMID 35877022)
- [NAT10 protein affects the susceptibility to Lipopolysaccharides] which affects the expression of POLR2I mRNA (PMID 35877022)
- [NAT10 protein affects the susceptibility to Lipopolysaccharides] which affects the expression of PPIA mRNA (PMID 35877022)
- [NAT10 protein affects the susceptibility to Lipopolysaccharides] which affects the expression of PPIB mRNA (PMID 35877022)
- [NAT10 protein affects the susceptibility to Lipopolysaccharides] which affects the expression of PPP1R14B mRNA (PMID 35877022)
- [NAT10 protein affects the susceptibility to Lipopolysaccharides] which affects the expression of PRDX6 mRNA (PMID 35877022)
- [NAT10 protein affects the susceptibility to Lipopolysaccharides] which affects the expression of PRKDC mRNA (PMID 35877022)
- [NAT10 protein affects the susceptibility to Lipopolysaccharides] which affects the expression of PRR13 mRNA (PMID 35877022)
- [NAT10 protein affects the susceptibility to Lipopolysaccharides] which affects the expression of PSAP mRNA (PMID 35877022)
- [NAT10 protein affects the susceptibility to Lipopolysaccharides] which affects the expression of PSAT1 mRNA (PMID 35877022)
- [NAT10 protein affects the susceptibility to Lipopolysaccharides] which affects the expression of PTBP1 mRNA (PMID 35877022)
- [NAT10 protein affects the susceptibility to Lipopolysaccharides] which affects the expression of PTGES3 mRNA (PMID 35877022)
- [NAT10 protein affects the susceptibility to Lipopolysaccharides] which affects the expression of PTMA mRNA (PMID 35877022)
- [NAT10 protein affects the susceptibility to Lipopolysaccharides] which affects the expression of PTPRF mRNA (PMID 35877022)
- [NAT10 protein affects the susceptibility to Lipopolysaccharides] which affects the expression of PTTG1IP mRNA (PMID 35877022)
- [NAT10 protein affects the susceptibility to Lipopolysaccharides] which affects the expression of PVR mRNA (PMID 35877022)
- [NAT10 protein affects the susceptibility to Lipopolysaccharides] which affects the expression of RAB1A mRNA (PMID 35877022)
- [NAT10 protein affects the susceptibility to Lipopolysaccharides] which affects the expression of RALA mRNA (PMID 35877022)
- [NAT10 protein affects the susceptibility to Lipopolysaccharides] which affects the expression of RELB mRNA (PMID 35877022)
- [NAT10 protein affects the susceptibility to Lipopolysaccharides] which affects the expression of RHOA mRNA (PMID 35877022)
- [NAT10 protein affects the susceptibility to Lipopolysaccharides] which affects the expression of RHOB mRNA (PMID 35877022)
- [NAT10 protein affects the susceptibility to Lipopolysaccharides] which affects the expression of RHOT1P1 mRNA (PMID 35877022)
- [NAT10 protein affects the susceptibility to Lipopolysaccharides] which affects the expression of RHPN1 mRNA (PMID 35877022)
- [NAT10 protein affects the susceptibility to Lipopolysaccharides] which affects the expression of RN7SL1 mRNA (PMID 35877022)
- [NAT10 protein affects the susceptibility to Lipopolysaccharides] which affects the expression of RNA5SP82 mRNA (PMID 35877022)
- [NAT10 protein affects the susceptibility to Lipopolysaccharides] which affects the expression of RNF145 mRNA (PMID 35877022)
- [NAT10 protein affects the susceptibility to Lipopolysaccharides] which affects the expression of RPL10A mRNA (PMID 35877022)
- [NAT10 protein affects the susceptibility to Lipopolysaccharides] which affects the expression of RPL10P16 mRNA (PMID 35877022)
- [NAT10 protein affects the susceptibility to Lipopolysaccharides] which affects the expression of RPL13AP5 mRNA (PMID 35877022)
- [NAT10 protein affects the susceptibility to Lipopolysaccharides] which affects the expression of RPL21 mRNA (PMID 35877022)
- [NAT10 protein affects the susceptibility to Lipopolysaccharides] which affects the expression of RPL23A mRNA (PMID 35877022)
- [NAT10 protein affects the susceptibility to Lipopolysaccharides] which affects the expression of RPL23AP42 mRNA (PMID 35877022)
- [NAT10 protein affects the susceptibility to Lipopolysaccharides] which affects the expression of RPL24 mRNA (PMID 35877022)
- [NAT10 protein affects the susceptibility to Lipopolysaccharides] which affects the expression of RPL30 mRNA (PMID 35877022)
- [NAT10 protein affects the susceptibility to Lipopolysaccharides] which affects the expression of RPL35P5 mRNA (PMID 35877022)
- [NAT10 protein affects the susceptibility to Lipopolysaccharides] which affects the expression of RPL36AL mRNA (PMID 35877022)
- [NAT10 protein affects the susceptibility to Lipopolysaccharides] which affects the expression of RPL37 mRNA (PMID 35877022)
- [NAT10 protein affects the susceptibility to Lipopolysaccharides] which affects the expression of RPL3P4 mRNA (PMID 35877022)
- [NAT10 protein affects the susceptibility to Lipopolysaccharides] which affects the expression of RPL41P5 mRNA (PMID 35877022)
- [NAT10 protein affects the susceptibility to Lipopolysaccharides] which affects the expression of RPL6 mRNA (PMID 35877022)
- [NAT10 protein affects the susceptibility to Lipopolysaccharides] which affects the expression of RPL6P27 mRNA (PMID 35877022)
- [NAT10 protein affects the susceptibility to Lipopolysaccharides] which affects the expression of RPL7AP6 mRNA (PMID 35877022)
- [NAT10 protein affects the susceptibility to Lipopolysaccharides] which affects the expression of RPL7 mRNA (PMID 35877022)
- [NAT10 protein affects the susceptibility to Lipopolysaccharides] which affects the expression of RPL7P1 mRNA (PMID 35877022)
- [NAT10 protein affects the susceptibility to Lipopolysaccharides] which affects the expression of RPL7P9 mRNA (PMID 35877022)
- [NAT10 protein affects the susceptibility to Lipopolysaccharides] which affects the expression of RPS13 mRNA (PMID 35877022)
- [NAT10 protein affects the susceptibility to Lipopolysaccharides] which affects the expression of RPS13P2 mRNA (PMID 35877022)
- [NAT10 protein affects the susceptibility to Lipopolysaccharides] which affects the expression of RPS20P14 mRNA (PMID 35877022)
- [NAT10 protein affects the susceptibility to Lipopolysaccharides] which affects the expression of RPS21 mRNA (PMID 35877022)
- [NAT10 protein affects the susceptibility to Lipopolysaccharides] which affects the expression of RPS23 mRNA (PMID 35877022)
- [NAT10 protein affects the susceptibility to Lipopolysaccharides] which affects the expression of RPS26 mRNA (PMID 35877022)
- [NAT10 protein affects the susceptibility to Lipopolysaccharides] which affects the expression of RPS28 mRNA (PMID 35877022)
- [NAT10 protein affects the susceptibility to Lipopolysaccharides] which affects the expression of RPS28P7 mRNA (PMID 35877022)
- [NAT10 protein affects the susceptibility to Lipopolysaccharides] which affects the expression of RPS3A mRNA (PMID 35877022)
- [NAT10 protein affects the susceptibility to Lipopolysaccharides] which affects the expression of RPS6 mRNA (PMID 35877022)
- [NAT10 protein affects the susceptibility to Lipopolysaccharides] which affects the expression of RRAD mRNA (PMID 35877022)
- [NAT10 protein affects the susceptibility to Lipopolysaccharides] which affects the expression of RRAS2 mRNA (PMID 35877022)
- [NAT10 protein affects the susceptibility to Lipopolysaccharides] which affects the expression of RRAS mRNA (PMID 35877022)
- [NAT10 protein affects the susceptibility to Lipopolysaccharides] which affects the expression of RRS1 mRNA (PMID 35877022)
- [NAT10 protein affects the susceptibility to Lipopolysaccharides] which affects the expression of RTN4 mRNA (PMID 35877022)
- [NAT10 protein affects the susceptibility to Lipopolysaccharides] which affects the expression of SAT1 mRNA (PMID 35877022)
- [NAT10 protein affects the susceptibility to Lipopolysaccharides] which affects the expression of SCD mRNA (PMID 35877022)
- [NAT10 protein affects the susceptibility to Lipopolysaccharides] which affects the expression of SCRIB mRNA (PMID 35877022)
- [NAT10 protein affects the susceptibility to Lipopolysaccharides] which affects the expression of SDC4 mRNA (PMID 35877022)
- [NAT10 protein affects the susceptibility to Lipopolysaccharides] which affects the expression of SEPTIN9 mRNA (PMID 35877022)
- [NAT10 protein affects the susceptibility to Lipopolysaccharides] which affects the expression of SERBP1 mRNA (PMID 35877022)
- [NAT10 protein affects the susceptibility to Lipopolysaccharides] which affects the expression of SERPINE1 mRNA (PMID 35877022)
- [NAT10 protein affects the susceptibility to Lipopolysaccharides] which affects the expression of SET mRNA (PMID 35877022)
- [NAT10 protein affects the susceptibility to Lipopolysaccharides] which affects the expression of SF3B6 mRNA (PMID 35877022)
- [NAT10 protein affects the susceptibility to Lipopolysaccharides] which affects the expression of SFPQ mRNA (PMID 35877022)
- [NAT10 protein affects the susceptibility to Lipopolysaccharides] which affects the expression of SLC1A5 mRNA (PMID 35877022)
- [NAT10 protein affects the susceptibility to Lipopolysaccharides] which affects the expression of SLC3A2 mRNA (PMID 35877022)
- [NAT10 protein affects the susceptibility to Lipopolysaccharides] which affects the expression of SLC4A2 mRNA (PMID 35877022)
- [NAT10 protein affects the susceptibility to Lipopolysaccharides] which affects the expression of SLC7A5 mRNA (PMID 35877022)
- [NAT10 protein affects the susceptibility to Lipopolysaccharides] which affects the expression of SLIRP mRNA (PMID 35877022)
- [NAT10 protein affects the susceptibility to Lipopolysaccharides] which affects the expression of SNAPIN mRNA (PMID 35877022)
- [NAT10 protein affects the susceptibility to Lipopolysaccharides] which affects the expression of SND1 mRNA (PMID 35877022)
- [NAT10 protein affects the susceptibility to Lipopolysaccharides] which affects the expression of SNHG6 mRNA (PMID 35877022)
- [NAT10 protein affects the susceptibility to Lipopolysaccharides] which affects the expression of SNORD17 mRNA (PMID 35877022)
- [NAT10 protein affects the susceptibility to Lipopolysaccharides] which affects the expression of SNORD19C mRNA (PMID 35877022)
- [NAT10 protein affects the susceptibility to Lipopolysaccharides] which affects the expression of SNORD62B mRNA (PMID 35877022)
- [NAT10 protein affects the susceptibility to Lipopolysaccharides] which affects the expression of SNORD94 mRNA (PMID 35877022)
- [NAT10 protein affects the susceptibility to Lipopolysaccharides] which affects the expression of SNRPF mRNA (PMID 35877022)
- [NAT10 protein affects the susceptibility to Lipopolysaccharides] which affects the expression of SNRPGP2 mRNA (PMID 35877022)
- [NAT10 protein affects the susceptibility to Lipopolysaccharides] which affects the expression of SNX4 mRNA (PMID 35877022)
- [NAT10 protein affects the susceptibility to Lipopolysaccharides] which affects the expression of SPINT2 mRNA (PMID 35877022)
- [NAT10 protein affects the susceptibility to Lipopolysaccharides] which affects the expression of SPP1 mRNA (PMID 35877022)
- [NAT10 protein affects the susceptibility to Lipopolysaccharides] which affects the expression of SQLE mRNA (PMID 35877022)
- [NAT10 protein affects the susceptibility to Lipopolysaccharides] which affects the expression of SQSTM1 mRNA (PMID 35877022)
- [NAT10 protein affects the susceptibility to Lipopolysaccharides] which affects the expression of SREBF1 mRNA (PMID 35877022)
- [NAT10 protein affects the susceptibility to Lipopolysaccharides] which affects the expression of SRGN mRNA (PMID 35877022)
- [NAT10 protein affects the susceptibility to Lipopolysaccharides] which affects the expression of SRRM2 mRNA (PMID 35877022)
- [NAT10 protein affects the susceptibility to Lipopolysaccharides] which affects the expression of SRSF5 mRNA (PMID 35877022)
- [NAT10 protein affects the susceptibility to Lipopolysaccharides] which affects the expression of SSRP1 mRNA (PMID 35877022)
- [NAT10 protein affects the susceptibility to Lipopolysaccharides] which affects the expression of STC1 mRNA (PMID 35877022)
- [NAT10 protein affects the susceptibility to Lipopolysaccharides] which affects the expression of STMN1 mRNA (PMID 35877022)
- [NAT10 protein affects the susceptibility to Lipopolysaccharides] which affects the expression of STOML2 mRNA (PMID 35877022)
- [NAT10 protein affects the susceptibility to Lipopolysaccharides] which affects the expression of SUSD2 mRNA (PMID 35877022)
- [NAT10 protein affects the susceptibility to Lipopolysaccharides] which affects the expression of TALDO1 mRNA (PMID 35877022)
- [NAT10 protein affects the susceptibility to Lipopolysaccharides] which affects the expression of TCIM mRNA (PMID 35877022)
- [NAT10 protein affects the susceptibility to Lipopolysaccharides] which affects the expression of TFPI2 mRNA (PMID 35877022)
- [NAT10 protein affects the susceptibility to Lipopolysaccharides] which affects the expression of TM4SF1 mRNA (PMID 35877022)
- [NAT10 protein affects the susceptibility to Lipopolysaccharides] which affects the expression of TMSB4X mRNA (PMID 35877022)
- [NAT10 protein affects the susceptibility to Lipopolysaccharides] which affects the expression of TMSB4XP8 mRNA (PMID 35877022)
- [NAT10 protein affects the susceptibility to Lipopolysaccharides] which affects the expression of TNFAIP2 mRNA (PMID 35877022)
- [NAT10 protein affects the susceptibility to Lipopolysaccharides] which affects the expression of TNFRSF10B mRNA (PMID 35877022)
- [NAT10 protein affects the susceptibility to Lipopolysaccharides] which affects the expression of TNS4 mRNA (PMID 35877022)
- [NAT10 protein affects the susceptibility to Lipopolysaccharides] which affects the expression of TPX2 mRNA (PMID 35877022)
- [NAT10 protein affects the susceptibility to Lipopolysaccharides] which affects the expression of TRAF1 mRNA (PMID 35877022)
- [NAT10 protein affects the susceptibility to Lipopolysaccharides] which affects the expression of TRAPPC1 mRNA (PMID 35877022)
- [NAT10 protein affects the susceptibility to Lipopolysaccharides] which affects the expression of TRNC mRNA (PMID 35877022)
- [NAT10 protein affects the susceptibility to Lipopolysaccharides] which affects the expression of TRNH mRNA (PMID 35877022)
- [NAT10 protein affects the susceptibility to Lipopolysaccharides] which affects the expression of TRNI mRNA (PMID 35877022)
- [NAT10 protein affects the susceptibility to Lipopolysaccharides] which affects the expression of TRNN mRNA (PMID 35877022)
- [NAT10 protein affects the susceptibility to Lipopolysaccharides] which affects the expression of TRNP1 mRNA (PMID 35877022)
- [NAT10 protein affects the susceptibility to Lipopolysaccharides] which affects the expression of TRNP mRNA (PMID 35877022)
- [NAT10 protein affects the susceptibility to Lipopolysaccharides] which affects the expression of TRNS2 mRNA (PMID 35877022)
- [NAT10 protein affects the susceptibility to Lipopolysaccharides] which affects the expression of TUBA1B mRNA (PMID 35877022)
- [NAT10 protein affects the susceptibility to Lipopolysaccharides] which affects the expression of TXNL4A mRNA (PMID 35877022)
- [NAT10 protein affects the susceptibility to Lipopolysaccharides] which affects the expression of UBC mRNA (PMID 35877022)
- [NAT10 protein affects the susceptibility to Lipopolysaccharides] which affects the expression of UBE2C mRNA (PMID 35877022)
- [NAT10 protein affects the susceptibility to Lipopolysaccharides] which affects the expression of UBE2SP1 mRNA (PMID 35877022)
- [NAT10 protein affects the susceptibility to Lipopolysaccharides] which affects the expression of UBE2V1P2 mRNA (PMID 35877022)
- [NAT10 protein affects the susceptibility to Lipopolysaccharides] which affects the expression of UQCRH mRNA (PMID 35877022)
- [NAT10 protein affects the susceptibility to Lipopolysaccharides] which affects the expression of UQCRQ mRNA (PMID 35877022)
- [NAT10 protein affects the susceptibility to Lipopolysaccharides] which affects the expression of UTP3 mRNA (PMID 35877022)
- [NAT10 protein affects the susceptibility to Lipopolysaccharides] which affects the expression of VAT1 mRNA (PMID 35877022)
- [NAT10 protein affects the susceptibility to Lipopolysaccharides] which affects the expression of VAV2 mRNA (PMID 35877022)
- [NAT10 protein affects the susceptibility to Lipopolysaccharides] which affects the expression of VCP mRNA (PMID 35877022)
- [NAT10 protein affects the susceptibility to Lipopolysaccharides] which affects the expression of VGF mRNA (PMID 35877022)
- [NAT10 protein affects the susceptibility to Lipopolysaccharides] which affects the expression of WNT7B mRNA (PMID 35877022)
- [NAT10 protein affects the susceptibility to Lipopolysaccharides] which affects the expression of XRCC5 mRNA (PMID 35877022)
- [NAT10 protein affects the susceptibility to Lipopolysaccharides] which affects the expression of YBX1 mRNA (PMID 35877022)
- [NAT10 protein affects the susceptibility to Lipopolysaccharides] which affects the expression of YBX1P10 mRNA (PMID 35877022)
- [NAT10 protein affects the susceptibility to Lipopolysaccharides] which affects the expression of YWHAG mRNA (PMID 35877022)
- [NAT10 protein affects the susceptibility to Lipopolysaccharides] which affects the expression of ZFP36L1 mRNA (PMID 35877022)
- [S-(1,2-dichlorovinyl)cysteine co-treated with Lipopolysaccharides] results in decreased expression of NAT8L mRNA (PMID 35811015)
- [S-(1,2-dichlorovinyl)cysteine affects the susceptibility to Lipopolysaccharides] which results in increased expression of NAV1 mRNA (PMID 35811015)
- S-(1,2-dichlorovinyl)cysteine inhibits the reaction [Lipopolysaccharides results in increased expression of NAV2 mRNA] (PMID 35811015)
- Plant Extracts affects the reaction [Lipopolysaccharides affects the expression of NAV3 mRNA] (PMID 28070326)
- [S-(1,2-dichlorovinyl)cysteine affects the susceptibility to Lipopolysaccharides] which results in increased expression of NAV3 mRNA (PMID 35811015)
- [S-(1,2-dichlorovinyl)cysteine co-treated with Lipopolysaccharides] results in increased expression of NAV3 mRNA (PMID 35811015)
- [S-(1,2-dichlorovinyl)cysteine affects the susceptibility to Lipopolysaccharides] which results in increased expression of NBPF17P mRNA (PMID 35811015)
- [S-(1,2-dichlorovinyl)cysteine co-treated with Lipopolysaccharides] results in decreased expression of NBPF17P mRNA (PMID 35811015)
- [S-(1,2-dichlorovinyl)cysteine affects the susceptibility to Lipopolysaccharides] which results in increased expression of NBPF19 mRNA (PMID 35811015)
- [S-(1,2-dichlorovinyl)cysteine co-treated with Lipopolysaccharides] results in increased expression of NBPF19 mRNA (PMID 35811015)
- [S-(1,2-dichlorovinyl)cysteine affects the susceptibility to Lipopolysaccharides] which results in increased expression of NCALD mRNA (PMID 35811015)
- Plant Extracts affects the reaction [Lipopolysaccharides affects the expression of NCAPG mRNA] (PMID 28070326)
- S-(1,2-dichlorovinyl)cysteine inhibits the reaction [Lipopolysaccharides results in increased expression of NCCRP1 mRNA] (PMID 35811015)
- acetovanillone inhibits the reaction [Lipopolysaccharides affects the localization of NCF1 protein] (PMID 24967690)
- eupafolin inhibits the reaction [Lipopolysaccharides affects the localization of NCF1 protein] (PMID 24967690)
- NCF1 mutant form inhibits the reaction [Lipopolysaccharides results in increased expression of PTGS2 protein] (PMID 24967690)
- PRKCZ protein promotes the reaction [Lipopolysaccharides affects the localization of NCF1 protein] (PMID 20920494)
- PRKCZ protein promotes the reaction [Lipopolysaccharides results in increased phosphorylation of NCF1 protein] (PMID 20920494)
- [S-(1,2-dichlorovinyl)cysteine affects the susceptibility to Lipopolysaccharides] which results in increased expression of NCK1-DT mRNA (PMID 35811015)
- coenzyme Q10 inhibits the reaction [Lipopolysaccharides results in increased expression of NCOA2 mRNA] (PMID 21370964)
- S-(1,2-dichlorovinyl)cysteine inhibits the reaction [Lipopolysaccharides results in increased expression of NCOA7 mRNA] (PMID 35811015)
- [Acetaminophen co-treated with Lipopolysaccharides] results in decreased expression of ND4 mRNA (PMID 31059760)
- [S-(1,2-dichlorovinyl)cysteine co-treated with Lipopolysaccharides] results in decreased expression of NDC80 mRNA (PMID 35811015)
- [S-(1,2-dichlorovinyl)cysteine affects the susceptibility to Lipopolysaccharides] which results in increased expression of NDNF mRNA (PMID 35811015)
- [S-(1,2-dichlorovinyl)cysteine co-treated with Lipopolysaccharides] results in increased expression of NDNF mRNA (PMID 35811015)
- [Acetaminophen co-treated with Lipopolysaccharides] results in decreased expression of NDUFA1 mRNA (PMID 31059760)
- [Acetaminophen co-treated with Lipopolysaccharides] results in decreased expression of NDUFA11 mRNA (PMID 31059760)
- [Acetaminophen co-treated with Lipopolysaccharides] results in decreased expression of NDUFA12 mRNA (PMID 31059760)
- [Acetaminophen co-treated with Lipopolysaccharides] results in decreased expression of NDUFA3 mRNA (PMID 31059760)
- [Acetaminophen co-treated with Lipopolysaccharides] results in decreased expression of NDUFA5 mRNA (PMID 31059760)
- [S-(1,2-dichlorovinyl)cysteine affects the susceptibility to Lipopolysaccharides] which results in increased expression of NDUFA5P11 mRNA (PMID 35811015)
- [Acetaminophen co-treated with Lipopolysaccharides] results in decreased expression of NDUFA6 mRNA (PMID 31059760)
- [Acetaminophen co-treated with Lipopolysaccharides] results in decreased expression of NDUFA7 mRNA (PMID 31059760)
- [Acetaminophen co-treated with Lipopolysaccharides] results in increased expression of NDUFA8 mRNA (PMID 31059760)
- [Acetaminophen co-treated with Lipopolysaccharides] results in decreased expression of NDUFAB1 mRNA (PMID 31059760)
- [Acetaminophen co-treated with Lipopolysaccharides] results in increased expression of NDUFAF2 mRNA (PMID 31059760)
- [Acetaminophen co-treated with Lipopolysaccharides] results in decreased expression of NDUFAF3 mRNA (PMID 31059760)
- [Acetaminophen co-treated with Lipopolysaccharides] results in decreased expression of NDUFAF5 mRNA (PMID 31059760)
- [Acetaminophen co-treated with Lipopolysaccharides] results in decreased expression of NDUFAF6 mRNA (PMID 31059760)
- [Acetaminophen co-treated with Lipopolysaccharides] results in decreased expression of NDUFB1 mRNA (PMID 31059760)
